F-BOX proteins in cancer cachexia and muscle wasting: emerging regulators and therapeutic opportunities
F-BOX proteins in cancer cachexia and muscle wasting: emerging regulators and therapeutic opportunities. Ammar Sukari, et al. Semin Cancer Biol. ;36:95-104. PMC4761518, F1

Muscle wasting processes are regulated by a number of receptor mediated signaling pathways. The binding of IGF-1 to its receptor results in the activation of insulin receptor substrate-1 (IRS-1), which promotes the activation of phosphatidylinositol-3-kinase (PI3K). The PI3K in-turn is responsible for the addition of a phosphate group to the intramembranous phosphoinositide-(4,5)-biphosphate (PIP2) to result in phosphoinositide-(3,4,5)-triphosphate (PIP3). IGF-1 receptor mediated activation of protein synthesis is PI3K dependent. The serine/threonine kinase Akt, binds PIP3 on the membrane through an N-terminal pleckstrin homology (PH) domain and is activated by phosphoinositide-dependent kinase-1 (PDK1). The recruitment of Akt to the membrane and the activation of Akt through PDK1 promotes Akt release into cytosol to activate mTOR and other downstream effectors. mTOR can also signal upstream to further activate Akt. Akt acts on mTOR by TSC1 and TSC2, which in turn increases mTOR activity. Myostatin (MSTN) and TGF-β when activated, bind to their respective receptors and activate the Smads (Smad2/3) as well as p38 MAPK signaling. MSTN can activate FOXO directly or through the activation of smad, while TGF-β mostly signals through the Smad2/3 alone. p38 MAPK is activated by TAK1 downstream of the activin and TGF-β receptors, and it can regulate the activity of various transcription factors to control gene expression related to muscle function. Under stress, the glucocorticoids act on the muscle antagonistic to the actions of insulin, resulting in the enhancement of protein degradation, reduced protein synthesis, and marked reduction in insulin-stimulated glucose uptake. Both genetic and epigenetic mechanisms have been found to be at play in muscles that in turn regulate or are regulated through protein and glucose signaling through modulation of the insulin/IGF-1 pathway. MuRF1 possesses a GRE in its proximal promoter, and its regulation by GCs depends on GR homodimerization. In contrast, Atrogin-1 is activated through an indirect mechanism, involving competitive binding of GR with AKT leads to the downstream activation of FOXO1/3, transcriptional regulators of MAFbx, thus, indirectly inducing MAFbx expression.

Text mining of the figure suggests these Homo sapiens genes: MSTN, IGF1, IRS1, TSC2, TSC1, MTOR
